iECOK1_1307: Tryptophan metabolism
Organism: Escherichia coli IHE3034
1 reaction and 1 gene.

- 2-Oxoglutarate + L-Tryptophan <-> L-Glutamate + Indolepyruvate C11H8NO3 in the cytosol. Tryptophan transaminase (EC 2.6.1.27), encoded by tyrB [ECOK1_4546].